# Heptenophos
KEGG compound C18660

Properties
  Formula: C9H12ClO4P
  Exact mass: 250.0162
  Mol weight: 250.6159

Classification
  Pesticides > Pesticides > Insecticides > Organophosphorus insecticides

Cross-references
  CAS: 23560-59-0
  PubChem: 124489334
  ChEBI: 38693
